Curated chemical-gene interactions, Comparative Toxicogenomics Database
Organism: Rattus norvegicus

Effects on cell and tissue processes:
- the compound affects oxidative phosphorylation, in Brain (PMID 6686465)

Compound: mebikar (MeSH C015979)
